EC 2.6.1.4: glycine transaminase

Other names: glycine aminotransferase
Class: Transferases (EC 2.-.-.-) > Transferring nitrogenous groups (EC 2.6.-.-) > Transaminases (EC 2.6.1.-)
Reaction catalysed:
- glycine + 2-oxoglutarate = glyoxylate + L-glutamate
Rhea reactions: glycine + 2-oxoglutarate = glyoxylate + L-glutamate (RHEA:14089)
Cofactors recorded on its proteins: pyridoxal 5'-phosphate (6)
Pathways recorded on its proteins:
- Amino-acid degradation; L-lysine degradation via saccharopine pathway; glutaryl-CoA from L-lysine (4)
- Photosynthesis; C4 acid pathway (2)
- Amino-acid degradation; L-alanine degradation via transaminase pathway; pyruvate from L-alanine (2)
- Amino-acid biosynthesis; glycine biosynthesis; glycine from glyoxylate (1)

Swiss-Prot proteins (6 in 5 organisms):
- Arabidopsis thaliana (Mouse-ear cress): GGAT1 (Q9LR30), GGAT2 (Q9S7E9)
- Bos taurus (Bovine): AADAT (Q5E9N4)
- Homo sapiens (Human): AADAT (Q8N5Z0)
- Mus musculus (Mouse): Aadat (Q9WVM8)
- Rattus norvegicus (Rat): Aadat (Q64602)
